Curated lipid reactions of one Mycobacterium tuberculosis H37Rv enzyme (SwissLipids):

- H2O + 1,2-diacyl-sn-glycero-3-phosphocholine => choline phosphate + H+ + 1,2-diacyl-sn-glycerol [RHEA:10605]
- H2O + Sphingomyelin (d18:1(4E)) => Ceramide (d18:1(4E)) + H+ + choline phosphate [RHEA:19254]
- H2O + 1,2-dihexadecanoyl-sn-glycero-3-phosphocholine => choline phosphate + 1,2-dihexadecanoyl-sn-glycerol + H+ [RHEA:45305]

Together, these records describe plcA (Phospholipase C A, P9WIB5), Mycobacterium tuberculosis H37Rv.